Left side:
- pentalenolactone E [pentalenolactone E(1−)]: CHEBI:70788; formula C15H17O4, charge -1; SMILES C=C1C(=O)OC[C@H]2C(C(=O)[O-])=C[C@@H]3CC(C)(C)C[C@@]132
- 2-oxoglutarate [2-oxoglutarate(2−)]: CHEBI:16810; formula C5H4O5, charge -2; SMILES O=C([O-])CCC(=O)C(=O)[O-]
- O2 [dioxygen]: CHEBI:15379; formula O2, charge 0; SMILES O=O
Right side:
- pentalenolactone F [pentalenolactone F(1−)]: CHEBI:70789; formula C15H17O5, charge -1; SMILES CC1(C)C[C@H]2C=C(C(=O)[O-])[C@@H]3COC(=O)[C@]4(CO4)[C@]23C1
- succinate [succinate(2−)]: CHEBI:30031; formula C4H4O4, charge -2; SMILES O=C([O-])CCC(=O)[O-]
- CO2 [carbon dioxide]: CHEBI:16526; formula CO2, charge 0; SMILES O=C=O
Reaction SMILES (left to right): [H][C@@]12COC(=O)C(=C)[C@@]13CC(C)(C)C[C@@]3([H])/C=C\2C(=O)[O-].O=C([O-])CCC(=O)C(=O)[O-].O=O>>[H][C@@]12COC(=O)[C@]3(CO3)[C@@]13CC(C)(C)C[C@@]3([H])/C=C\2C(=O)[O-].O=C([O-])CCC(=O)[O-].O=C=O
Status: approved, chemically balanced.

Literature: PMID:21250661

These participants make up RHEA:34587: pentalenolactone E + 2-oxoglutarate + O2 = pentalenolactone F + succinate + CO2
Cross-references: MetaCyc RXN-12655; KEGG R10144
Comment: RHEA:34587 part of RHEA:34579.
